# PLC8
Organism: Arabidopsis thaliana
Protein name: Phosphoinositide phospholipase C 8

Ligands in cell-cell communication lists:
BG5 (Probable glucan endo-1,3-beta-glucosidase BG5): listed by PlantPhoneDB; from interactome2.0